myotubularin
KEGG ortholog K01108
Symbol: MTM1
EC: 3.1.3.64, 3.1.3.95

[Reactions catalysed]
  D-myo-Inositol 1,3-bisphosphate + H2O <=> Inositol 1-phosphate + Orthophosphate (R03330)
  1-Phosphatidyl-1D-myo-inositol 3-phosphate + H2O <=> 1-Phosphatidyl-D-myo-inositol + Orthophosphate (R03363)
  1-Phosphatidyl-1D-myo-inositol 3,4-bisphosphate + H2O <=> 1-Phosphatidyl-1D-myo-inositol 4-phosphate + Orthophosphate (R06875)
  1-Phosphatidyl-1D-myo-inositol 3,5-bisphosphate + H2O <=> 1-Phosphatidyl-1D-myo-inositol 5-phosphate + Orthophosphate (R10928)

[Pathways]
  Inositol phosphate metabolism (map00562)
  Metabolic pathways (map01100)
  Phosphatidylinositol signaling system (map04070)

[Diseases]
  Centronuclear myopathy (H00700)

[Functional classification]
  KEGG Orthology (KO) > Brite Hierarchies > Protein families: metabolism > Protein phosphatases and associated proteins
  Enzymes > 3. Hydrolases > 3.1  Acting on ester bonds > 3.1.3  Phosphoric-monoester hydrolases > 3.1.3.64  phosphatidylinositol-3-phosphatase
  Enzymes > 3. Hydrolases > 3.1  Acting on ester bonds > 3.1.3  Phosphoric-monoester hydrolases > 3.1.3.95  phosphatidylinositol-3,5-bisphosphate 3-phosphatase
  Protein phosphatases and associated proteins > Protein tyrosine phosphatases (PTPs) > Class I PTPs (Dual specificity phosphatases) > Myotubularins

[Genes in model organisms]
  Homo sapiens (human): MTM1
  Mus musculus (house mouse): Mtm1
  Rattus norvegicus (rat): Mtm1
  Danio rerio (zebrafish): mtm1

[Cross-references]
  GO: 0004438 0052629

[References]
  Taylor GS et al. Myotubularin, a protein tyrosine phosphatase mutated in myotubular myopathy, dephosphorylates the lipid second messenger, phosphatidylinositol 3-phosphate. Proc Natl Acad Sci U S A 97:8910-5 (2000) doi:10.1073/pnas.160255697
